MNXR132136: reaction in the MetaNetX namespace

Reaction: D-phenylalanine (MNXM2365) [side 1] = D-phenylalanine (MNXM2365) [side 2]
Mass and charge balanced. Transport between compartments.
Compounds:
- D-phenylalanine (MNXM2365; chebi:57981), C9H11NO2, charge 0, SMILES [NH3+][C@H](CC1=CC=CC=C1)C(=O)[O-]

The same reaction in each source database:
- SABIO-RK 13560: D-Phenylalanine [inside] <=> D-Phenylalanine [outside]
